Organism: Homo sapiens

Regulation collected from pathway and interaction resources:
AR (Androgen receptor) regulates transcription of [this gene product] [HTRIdb; PMID 20610535]

Intercellular roles and location: cell surface, extracellular, intracellular, plasma membrane transmembrane, receptor, transmembrane

Target: CD302
Identifier: Q8IX05
Protein name: CD302 antigen